# TRIM9 (tripartite motif containing 9)

Organism: Homo sapiens
Source: PhosphoSitePlus regulatory sites

Modified sites with a known effect (2):
- S76 phosphorylation: SLYSEADsGYGSYGG | function: protein stabilization | note: MKK6 enhances TRIM9s phosphorylation to inhibit Its ubiquitination | PMID 29669288
- S80 phosphorylation: EADSGYGsYGGFASA | function: protein stabilization | note: MKK6 enhances TRIM9s phosphorylation to inhibit Its ubiquitination | PMID 29669288

Protein type: EC 6.3.2.-; UBIQUITIN LIGASE; Ubiquitin conjugating system; Ubiquitin ligase
UniProt: Q9C026-5
